arsenotriglutathione
Homo sapiens, Comparative Toxicogenomics Database, MeSH C093363

Interactions in context:
- ABCC1 protein mutant form inhibits the reaction [ABCC1 protein results in increased export of arsenotriglutathione] (PMID 27297967)
- ABCC1 protein results in increased export of arsenotriglutathione (PMID 27297967)
- AS3MT protein binds to arsenotriglutathione (PMID 25325836)

Effects on cell and tissue processes:
- [[Enzyme Inhibitors results in decreased positive regulation of phosphatase activity] which results in increased phosphorylation of ABCC1 protein] inhibits the reaction [ABCC1 protein mutant form inhibits the reaction [ABCC1 protein results in increased export of arsenotriglutathione]], in HEK293 Cells (PMID 27297967)
- [[Enzyme Inhibitors results in decreased positive regulation of phosphatase activity] which results in increased phosphorylation of ABCC1 protein] inhibits the reaction [ABCC1 protein mutant form inhibits the reaction [ABCC1 protein results in increased export of arsenotriglutathione]], in HeLa Cells (PMID 27297967)
- [[Enzyme Inhibitors results in decreased positive regulation of phosphatase activity] which results in increased phosphorylation of ABCC1 protein] promotes the reaction [ABCC1 protein results in increased export of arsenotriglutathione], in HEK293 Cells (PMID 27297967)
- [[Enzyme Inhibitors results in decreased positive regulation of phosphatase activity] which results in increased phosphorylation of ABCC1 protein] promotes the reaction [ABCC1 protein results in increased export of arsenotriglutathione], in HeLa Cells (PMID 27297967)
- [[ABCC1 protein mutant form results in decreased protein N-linked glycosylation] which results in decreased N-linked glycosylation of ABCC1 protein] inhibits the reaction [ABCC1 protein results in increased export of arsenotriglutathione], in HEK293 Cells (PMID 27297967)
- [[ABCC1 protein mutant form results in decreased protein N-linked glycosylation] which results in decreased N-linked glycosylation of ABCC1 protein] inhibits the reaction [ABCC1 protein results in increased export of arsenotriglutathione], in HeLa Cells (PMID 27297967)
